Candidate Homo sapiens genes, from OCR of the figure and alias matching: CD19, GAB1, JAK1, ILK, RS1, IRS1, GAB2, OGT, OGA, PDK1, FOXM1, MDM2

Caption: The HBP (right) generates Uridine diphosphate N-acetylglucosamine (UDP-GlcNAc) as the end product that is used by the O-GlcNAc transferase (OGT) to covalently attach O-GlcNAc to hydroxyl groups of serine/threonine residues of proteins. This dynamic process is antagonized by O-GlcNAcase (OGA). In cancer, increased HBP flux leads to hyper O-GlcNAcylation. Hyper O-GlcNAcylation of c-Myc activates the phosphoinositide 3-kinase (PI3K)-mTOR-MYC signaling axis (middle). The PI3K pathway cross-talks with Forkhead box M1 (FoxM1), an oncogenic transcription factor that is regulated by levels of O-GlcNAc and OGT (middle). Inflammatory responses to genotoxic stress induce activation of NF-κB that can undergo O-GlcNAcylation to mediate genes in the immune response (left). The loss of p53 activates NF-κB to increase aerobic glycolysis and support tumor metabolism. Hyper O-GlcNAcylation of p53 stabilizes the tumor suppressor and decreases p53-MDM2 interaction to block proteolysis (bottom). In response to stress, p53 can induce cyclin-dependent kinase inhibitor p21 to inhibit proliferation.
Paper: Formal modeling and analysis of the hexosamine biosynthetic pathway: role of O-linked N-acetylglucosamine transferase in oncogenesis and cancer progression. Muhammad Tariq Saeed, et al. PeerJ. 2016;4:e2348. PMC5047222, Figure 1
Pathway figure: Formal modeling and analysis of the hexosamine biosynthetic pathway: role of O-linked N-acetylglucosamine transferase in oncogenesis and cancer progression
